octanoyl-CoA:lipoyl-carrier-protein-E2 N-octanoyltransferase
KEGG reaction R12431

[Equation]
Octanoyl-CoA + Lipoyl-carrier protein E2 <=> [Lipoyl-carrier protein E2]-N6-octanoyl-L-lysine + CoA

[Compounds]
* CoA (C00010, C21H36N7O16P3S)
* Octanoyl-CoA (C01944, C29H50N7O17P3S)
* Lipoyl-carrier protein E2 (C22158, NH2R)
* [Lipoyl-carrier protein E2]-N6-octanoyl-L-lysine (C22160, C8H16NOR)

[Substrate-product pairs]
* CoA / Octanoyl-CoA (RC00004)

[Pathways]
* Lipoic acid metabolism (map00785)
* Metabolic pathways (map01100)
* Biosynthesis of cofactors (map01240)

[Modules]
* Lipoic acid biosynthesis, octanoyl-CoA => dihydrolipoyl-E2 (M00884)

[Enzymes]
* (EC 2.3.1.-)

[Orthologs]
* octanoyl-CoA:protein transferase (LIP3, AIM22, K23750): budding yeast AIM22
